# Chorismate synthase (gene AROC, UniProt A8Z6F5, HMDBP12954); also called CS, 5-enolpyruvylshikimate-3-phosphate phospholyase

Organism: Campylobacter concisus 13826
EC: 4.2.3.5
Specific function: Catalyzes the anti-1,4-elimination of the C-3 phosphate and the C-6 proR hydrogen from 5-enolpyruvylshikimate-3-phosphate (EPSP) to yield chorismate, which is the branch point compound that serves as the starting substrate for the three terminal pathways of aromatic amino acid biosynthesis. This reaction introduces a second double bond into the aromatic ring system.
Domains: Chorismate_synt (PF01264)

## Pathways
Biosynthesis of amino acids (map01230); Biosynthesis of secondary metabolites (map01110); chorismate biosynthesis; Phenylalanine, tyrosine and tryptophan biosynthesis (map00400)

## Associated metabolites
D-Erythrose

## Gene Ontology
Biological process: cellular amino acid biosynthetic process; aromatic amino acid family biosynthetic process; chorismate biosynthetic process
Molecular function: chorismate synthase activity